HPD (Homo sapiens): relations recorded in HumanCyc
These relations were computed from reaction records, so a cited paper may support only one of the underlying steps.

HPD catalyses a step that follows the step catalysed by BCAT1 [PMID 6933702, 11027593]; BCAT2 [PMID 6933702, 11027593]; IL4I1 [PMID 17613, 873932].
HPD controls consumption of 4-methyl-2-oxopentanoate [PMID 11027593]; keto-phenylpyruvate [PMID 17613, 873932].
HPD controls production of (2-hydroxyphenyl)acetate [PMID 17613, 873932]; 3-hydroxyisovalerate [PMID 11027593].